Organism: Pseudomonas aeruginosa PAO1
Location: Unknown
Specific function: DNA binding, sequence-specific DNA binding

Protein: probable transcriptional regulator (PA3260)